Organism: Bacillus subtilis 168
Source: SubtiWiki

Activated targets (4):
Operon acoA-acoB-acoC-acoL
  - acoA (BSU_08060), acetoin dehydrogenase E1 component (TPP-dependent alpha subunit)
  - acoB (BSU_08070), acetoin dehydrogenase E1 component (TPP-dependent beta subunit)
  - acoC (BSU_08080), acetoin dehydrogenase E2 component (dihydrolipoamide acetyltransferase)
  - acoL (BSU_08090), acetoin dehydrogenase E3 component (dihydrolipoamide dehydrogenase)

Regulon: acoR regulon
transcriptional activator (for SigL-dependent promoter)
Regulator gene: transcriptional regulator (AcoR-acetoin)
Function: regulation of acetoin utilization
Locus: BSU_08100
